Reaction: (R)-2,3-dihydroxy-3-methylbutanoate:NADP+ oxidoreductase (isomerizing)
KEGG reaction R04440

Equation
(R)-2,3-Dihydroxy-3-methylbutanoate + NADP+ <=> 3-Hydroxy-3-methyl-2-oxobutanoic acid + NADPH + H+

Compounds
  NADPH (C00005, C21H30N7O17P3)
  NADP+ (C00006, C21H29N7O17P3)
  H+ (C00080, H)
  3-Hydroxy-3-methyl-2-oxobutanoic acid (C04181, C5H8O4)
  (R)-2,3-Dihydroxy-3-methylbutanoate (C04272, C5H10O4)

Substrate-product pairs
  NADPH / NADP+ (RC00001)
  3-Hydroxy-3-methyl-2-oxobutanoic acid / (R)-2,3-Dihydroxy-3-methylbutanoate (RC00726)

Pathways
  Valine, leucine and isoleucine biosynthesis (map00290)
  Metabolic pathways (map01100)
  Biosynthesis of secondary metabolites (map01110)
  2-Oxocarboxylic acid metabolism (map01210)
  Biosynthesis of amino acids (map01230)

Modules
  Valine/isoleucine biosynthesis, pyruvate => valine / 2-oxobutanoate => isoleucine (M00019)

Enzymes
  ketol-acid reductoisomerase (NADP+) (EC 1.1.1.86)

Orthologs
  ketol-acid reductoisomerase (ilvC, K00053): budding yeast ILV5; Arabidopsis AT3G58610; E. coli ilvC

Cross-references
  RHEA: 31142
